A KEGG ortholog group

Pathways:
* Quorum sensing (map02024)

Functional classification:
* KEGG Orthology (KO) > Brite Hierarchies > Protein families: genetic information processing > Transcription factors
* Transcription factors > Prokaryotic type > Helix-turn-helix > Other families

Name of this ortholog: HTH-type transcriptional regulator, SHP2-responsive activator
KEGG ortholog K20373
Symbol: rgg2

Cross-references:
* COG: COG1396

References:
* LaSarre B et al. Redundant group a streptococcus signaling peptides exhibit unique activation potentials. J Bacteriol 195:4310-8 (2013) PMID:23873915
